Ortholog: casein kinase 1
KEGG ortholog K02218
Symbol: CSNK1, CKI
EC: 2.7.11.1

Pathways
MAPK signaling pathway - yeast (map04011)
Hippo signaling pathway - multiple species (map04392)

Functional classification
KEGG Orthology (KO) > Brite Hierarchies > Protein families: metabolism > Protein kinases
Enzymes > 2. Transferases > 2.7  Transferring phosphorus-containing groups > 2.7.11  Protein-serine/threonine kinases > 2.7.11.1  non-specific serine/threonine protein kinase
Protein kinases > Serine/threonine kinases: CK1 group > CK1 family [OT]

Genes in model organisms
Saccharomyces cerevisiae (budding yeast): YCK1, YCK2
Arabidopsis thaliana (thale cress): CKL2, ckl5, AT4G08800, CK1, ckl12
Schizosaccharomyces pombe (fission yeast): cki1, cki2, cki3
Oryza sativa japonica (Japanese rice): 4326345, 4339803, 9267711

Cross-references
COG: COG0515

References
Knippschild U et al. The casein kinase 1 family: participation in multiple cellular processes in eukaryotes. Cell Signal 17:675-89 (2005) doi:10.1016/j.cellsig.2004.12.011
Price MA. CKI, there's more than one: casein kinase I family members in Wnt and Hedgehog signaling. Genes Dev 20:399-410 (2006) doi:10.1101/gad.1394306
Wang PC et al. Two genes in Saccharomyces cerevisiae encode a membrane-bound form of casein kinase-1. Mol Biol Cell 3:275-86 (1992) PMID:1627830
